Pathway figure: Xenobiotic Receptor Activation: Direct vs. Indirect
Paper: Mechanisms of Xenobiotic Receptor Activation: Direct vs. Indirect. Bryan Mackowiak, et al. Biochim Biophys Acta. ;1859(9):1130-1140. PMC4975672, F1
Possible Homo sapiens genes, matched automatically to the figure's text: EGF, EGFR, RACK1, GRIP1

Caption: Direct Activation – CAR is sequestered in a cytoplasmic complex containing HSP90 and CCRP. Upon ligand binding, these chaperones dissociate and CAR translocates to the nucleus where it heterodimerizes with RXR, recruits coactivators GRIP1 and SRC1, and binds to its response element to initiate gene transcription. Indirect Activation – When sequestered in the cytoplasm, the Thr38 residue of CAR is phosphorylated by PKC, and dephosphorylation of this residue for CAR activation can be inhibited by ERK1/2 upon activation of the EGFR signaling pathway. When a PB-like compound binds to the EGFR receptor and inhibits EGF-mediated signaling, RACK1 is dephosphorylated at Tyr52 and recruits PP2A to the CAR protein complex, where it dephosphorylates the Thr38 residue and induces CAR nuclear translocation and activation.
